Caption: Extrinsic mechanisms of resistance to anti-EGFR mAbs in metastatic colorectal cancer. Tumour microenvironment plasticity confers resistance to EGFR-targeted therapy. Cetuximab and panitumumab suppress tumours through ADCC mediated by NK cells and macrophages. Dysfunction of NK cells and macrophages with lower ADCC impairs the suppression of EGFR-targeted therapy in cancer. Reduced density of effector T cells and increased PD-L1 expression in cancer cells also promote survival from cancer. CAFs promote resistance to targeted therapy by secreting growth factors that activate the RAS or MET pathway. Abnormal angiogenesis always predicts poor response to anti-EGFR mAbs. Therapies focused on the microenvironment are also shown in the figure. Abbreviations: CAFs, cancer-associated fibroblasts; NK cells, natural killer cells; ADCC, antibody-dependent cellular cytotoxicity; PD-1, programmed death 1; PD-L1, programmed death ligand 1. VEGF, vascular endothelial growth factor; VEGFR, vascular endothelial growth factor receptor
Paper: Resistance to anti-EGFR therapies in metastatic colorectal cancer: underlying mechanisms and reversal strategies. Jing Zhou, et al. J Exp Clin Cancer Res. 2021;40:328. PMC8522158, F2
Pathway figure: Resistance to anti-EGFR therapies in metastatic colorectal cancer: underlying mechanisms and reversal strategies
